Reaction: H+ + NADPH + D-Fucose <-> NADP+ + D-Fucitol (SABIO-RK)

Candida intermedia: aldehyde reductase (EC 1.1.1.21). Source: Multiple forms of xylose reductase in Candida intermedia: comparison of their functional properties using quantitative structure-activity relationships, steady-state kinetic analysis, and pH studies (PMID 14690376).
  D-Fucose + H+ + NADPH => D-Fucitol + NADP+; rate law Michaelis-Menten; pH 7, 25 °C; concentration(NADPH) 0.00022 M, Km(D-Fucose) 1e-05 M, kcat 20.7 s^-1, kcat/Km(D-Fucose) 2.07e+06 M^-1 s^-1